Reaction catalysed:
- N-acetyl-beta-D-mannosaminyl-(1->4)-N-acetyl-alpha-D-glucosaminyl di-trans,octa-cis-undecaprenyl diphosphate + CDP-glycerol = 4-O-[(2R)-glycerylphospho]-N-acetyl-beta-D-mannosaminyl-(1->4)-N-acetyl-alpha-D-glucosaminyl di-trans,octa-cis-undecaprenyl diphosphate + CMP + H(+)
Rhea reactions: N-acetyl-beta-D-mannosaminyl-(1->4)-N-acetyl-alpha-D-glucosaminyl di-trans,octa-cis-undecaprenyl diphosphate + CDP-glycerol = 4-O-[(2R)-glycerylphospho]-N-acetyl-beta-D-mannosaminyl-(1->4)-N-acetyl-alpha-D-glucosaminyl di-trans,octa-cis-undecaprenyl diphosphate + CMP + H(+) (RHEA:33815)
Pathways recorded on its proteins:
- Cell wall biogenesis; poly(ribitol phosphate) teichoic acid biosynthesis (2)
- Cell wall biogenesis; poly(glycerol phosphate) teichoic acid biosynthesis (1)

Swiss-Prot proteins (3 in 3 organisms):
- Bacillus spizizenii (strain ATCC 23059 / NRRL B-14472 / W23) (Bacillus subtilis subsp. spizizenii): tarB (Q8RKI8)
- Bacillus subtilis (strain 168): tagB (P27621)
- Staphylococcus aureus (strain NCTC 8325 / PS 47): tarB (Q2G2X4)

This is EC 2.7.8.44, teichoic acid glycerol-phosphate primase.
Other names: Tag primase
Class: Transferases (EC 2.-.-.-) > Transferring phosphorus-containing groups (EC 2.7.-.-) > Transferases for other substituted phosphate groups (EC 2.7.8.-)
Comments:
- Involved in the biosynthesis of teichoic acid linkage units in bacterial cell walls.
- This enzyme adds the first glycerol unit to the disaccharide linker of the teichoic acid.
